Relations of Homo sapiens NFIL3 in Comparative Toxicogenomics Database, through Pathway Commons
This database curates links between chemicals and genes. Its gene-to-gene pairs are inferred by rule, often only because both genes are linked to the same chemical, so the cited papers may not show a direct effect.

NFIL3 has its expression controlled by AGT; ESR2 [PMID 19059307].
NFIL3 is affected by (-)-epigallocatechin 3-gallate [PMID 22079256]; 17beta-estradiol [PMID 19167446, 19484750, 20106945, 25210133, 32145629]; 2,2',4,4'-Tetrabromodiphenyl ether [PMID 19095052]; 2,3,7,8-tetrachlorodibenzodioxine [PMID 17101203, 28922406, 32109520]; 5-aza-2'-deoxycytidine [PMID 23300844]; Arsenic [PMID 21291286]; CGP 52608 [PMID 28238834]; CH-223191 [PMID 28655636]; Copper [PMID 20971185]; Enterolactone [PMID 19167446]; FR900359 [PMID 37730182]; FREE Fe [PMID 20368581]; Iron [PMID 20368581]; Lactic Acid [PMID 30851411]; N(alpha)-methyl-L-tryptophan [PMID 31054353]; Polystyrenes [PMID 25102311]; Zinc deficiency [PMID 18593933]; aflatoxin B1 [PMID 19770486, 22100608, 27153756]; all-trans-retinoic acid [PMID 33167477]; alpha phellandrene [PMID 25075043]; arsenite(3-) [PMID 22959463]; azoxystrobin [PMID 33512557]; benzo[a]pyrene [PMID 27901495]; benzoates [PMID 29472718]; bisphenol A [PMID 30903817].
NFIL3 is affected by cadmium atom [PMID 23369406, 24084258, 24376830]; cannabidiol [PMID 26504004, 30096889, 30307084]; carbamazepine [PMID 25979313]; cisplatin [PMID 23300844, 27392435, 27594783]; cobalt dichloride [PMID 19376846, 24612858]; copper(II) oxide [PMID 22077320]; copper(II) sulfate [PMID 19549813]; coumestrol [PMID 19167446]; crocidolite asbestos [PMID 18687144]; cyclosporin A [PMID 20106945, 25562108]; dexamethasone [PMID 12782123, 22733784]; doxorubicin [PMID 29803840]; fenpyroximate [PMID 33512557]; geraniol [PMID 27683099]; hexadecanoic acid [PMID 28073184]; hydrogen peroxide [PMID 20044591]; iron dichloride [PMID 35984750]; kojic acid [PMID 16595896]; leflunomide [PMID 28988120]; methotrexate [PMID 24657277]; naphthoquinone [PMID 23811387]; nickel dichloride [PMID 17312168]; nickel sulfate [PMID 16780908, 18651567]; paracetamol [PMID 11264010, 21420995, 29067470, 33387578]; perfluorononanoic acid [PMID 32588087].
NFIL3 is affected by perfluorooctanoic acid [PMID 19162173, 36326898]; pesticide [PMID 30248838]; phenobarbital [PMID 19159669, 23091169]; picoxystrobin [PMID 33512557]; potassium chromate [PMID 22079256]; progesterone [PMID 20864642, 21795739]; quercetin [PMID 21632981]; raloxifene hydrochloride [PMID 14699072, 19059307]; rotenone [PMID 28374803, 33512557]; silicon dioxide [PMID 25351596, 25895662]; sodium arsenite [PMID 28589171, 34032870]; sulindac [PMID 11906190]; tamoxifen [PMID 14699072, 19059307, 20937368]; tebufenpyrad [PMID 33512557]; thapsigargin [PMID 29453283]; torcetrapib [PMID 23228038]; troglitazone [PMID 19140230]; valproic acid [PMID 23179753, 29154799]; valsartan [PMID 19225232].
NFIL3 is in a complex with RORA.